Pathway: glycogen biosynthesis
Organism: Escherichia fergusonii (strain ATCC 35469 / DSM 13698 / CCUG 18766 / IAM 14443 / JCM 21226 / LMG 7866 / NBRC 102419 / NCTC 12128 / CDC 0568-73)

Class: Glycan biosynthesis

Member: Glycogen synthase, gene glgA (EFER_3406), UniProt B7LSE0, EC 2.4.1.21
  [(1->4)-alpha-D-glucosyl](n) + ADP-alpha-D-glucose = [(1->4)-alpha-D-glucosyl](n+1) + ADP + H(+) [RHEA:18189]
  Function: Synthesizes alpha-1,4-glucan chains using ADP-glucose.
  Evidence for the pathway: by sequence model
Member: Glucose-1-phosphate adenylyltransferase, gene glgC (EFER_3407), UniProt B7LSE1, EC 2.7.7.27
  alpha-D-glucose 1-phosphate + ATP + H(+) = ADP-alpha-D-glucose + diphosphate [RHEA:12120]
  Regulation: Allosterically activated by fructose-1,6-bisphosphate (F16BP) and inhibited by AMP.
  Function: Involved in the biosynthesis of ADP-glucose, a building block required for the elongation reactions to produce glycogen. Catalyzes the reaction between ATP and alpha-D-glucose 1-phosphate (G1P) to produce pyrophosphate and ADP-Glc.
  Evidence for the pathway: by sequence model
